The MceB Immunity Protein (MceB) Family (TC 9.B.81)
===================================================

Transporter Classification Database family. Class 9: Incompletely Characterized Transport Systems; subclass 9.B: Putative transport proteins. 1 transport systems.

9.B.81.1.1  The MceB immunity protein (protects against MceE and microcin E492)
  Example: MceB of Klebsiella pneumoniae (Q9ZHG0) [Bacteria]
  Protein: mceB (Q9ZHG0) - Microcin E492 immunity protein - Klebsiella pneumoniae - 3 TMS - Cell inner membrane / Multi-pass membrane protein
  PMIDs: 9864332